# HTCS_Hya regulon

Organism: Bacteroides stercoris ATCC 43183
Source: RegPrecise 3
Regulator type: Transcription factor
Size: 6 genes in 3 operons
Method: comparative genomics reconstruction; positions are relative to the first gene's start codon

Regulated operons:
- susC_Nan-6-susD_Nan-6. Site: TGTACAATATC-(10)-CGGACAATTAG at -137 (score 7.7). Genes: susC_Nan-6 (BACSTE_02458): TonB-dependent outer membrane transporter of sialic acid oligomers; susD_Nan-6 (BACSTE_02457): Outer membrane polysaccharide binding protein for sialic acid oligomers.
- hyaS. Site: TGTACTTTTTA-(10)-TGTACTCTTTT at -98 (score 8). Genes: hyaS (BACSTE_02459): Arylsulfatase C (EC 3.1.6.1).
- susC_Hya-1-susD_Hya-1-csuB. Site: TGTATGAATTT-(10)-TGGACAATTAC at -94 (score 8.3). Genes: susC_Hya-1 (BACSTE_02277): TonB-dependent outer membrane transporter of hyaluronan oligomers; susD_Hya-1 (BACSTE_02278): Outer membrane polysaccharide binding protein for hyaluronan oligomers; csuB (BACSTE_02279): Chondroitin sulfate ABC exolyase.

Biological process: Hyaluronan utilization; Chondroitin sulphate utilization
Effector: Hyaluronan; Chondroitin sulphate
Regulator family: [Other]
Regulator locus tag: BACSTE_02460
Regulog: HTCS_Hya - Bacteroidaceae
